Caption: Activation of RVE/LNK and LWD/TCP genes is crucial for circadian rhythm maintenance and clock output regulation.(A) RVE and LNK family members control various developmental processes in plants, including hypocotyl elongation, starch synthesis and degradation, and double fertilization, by regulating the expression of key genes.(B) RVE and LNK proteins improve resilience to abiotic and biotic stresses by directly regulating the expression of stress-response genes associated with cold and heat responses and with jasmonic acid, salicylic acid, and abscisic acid signaling pathways across multiple species.(C) RVE8, LNK1, and LNK2 regulate the biosynthesis of secondary metabolites such as anthocyanins and phenylpropanoids.(D) TTG1 and TCP proteins are multifunctional regulators with crucial roles in diverse aspects of plant growth and development.(E) LWD and TCP proteins serve as essential regulators of flowering time by controlling the expression of key floral integrator genes such as FT, SOC1, and AP1a in multiple plant species.(F) CHE (TCP21) serves as a versatile regulator of biotic stress responses by directly regulating the expression of genes related to salicylic acid (SA), jasmonic acid (JA), auxin (AUX), and strigolactone (SL) signaling
Paper: Transcriptional activation and repression in the plant circadian clock: Revisiting core oscillator feedback loops and output pathways. Jing Li, et al. Plant Commun. 2025 Aug 11;6(8). PMC12365851, F5
Pathway figure: Activation of RVE/LNK and LWD/TCP genes is crucial for circadian rhythm maintenance and clock output regulation
